RHEA:49264: 5-O-[(E)-caffeoyl]-shikimate + H2O = shikimate + (E)-caffeate + H(+)

Left side:
- 5-O-[(E)-caffeoyl]-shikimate [5-[(E)-caffeoyl]shikimate]: CHEBI:91005; formula C16H15O8, charge -1; SMILES O=C(/C=C/c1ccc(O)c(O)c1)O[C@@H]1CC(C(=O)[O-])=C[C@@H](O)[C@H]1O
- H2O [water]: CHEBI:15377; formula H2O, charge 0; SMILES O
Right side:
- shikimate: CHEBI:36208; formula C7H9O5, charge -1; SMILES O=C([O-])C1=C[C@@H](O)[C@@H](O)[C@H](O)C1
- (E)-caffeate [trans-caffeate]: CHEBI:57770; formula C9H7O4, charge -1; SMILES O=C([O-])/C=C/c1ccc(O)c(O)c1
- H(+) [hydron]: CHEBI:15378; formula H, charge 1; SMILES [H+]
Reaction SMILES (left to right): O=C(/C=C/C1=CC=C(O)C(O)=C1)O[C@@H]1CC(C(=O)[O-])=C[C@@H](O)[C@H]1O.[H]O[H]>>O=C([O-])C1=C[C@@H](O)[C@@H](O)[C@H](O)C1.O=C([O-])/C=C/C1=CC(O)=C(O)C=C1.[H+]
Status: approved, chemically balanced.

Enzymes curated in Swiss-Prot (1 proteins, 1 organisms):
- Arabidopsis thaliana (Mouse-ear cress): CSE, Caffeoylshikimate esterase (Q9C942; experimental; PMID:23950498)

Literature: PMID:23950498
